Curated chemical-gene interactions, Comparative Toxicogenomics Database
Organism: Homo sapiens

Interactions in context:
- [the compound affects the susceptibility to [INS protein co-treated with Dexamethasone co-treated with Indomethacin co-treated with 1-Methyl-3-isobutylxanthine]] which results in decreased expression of CEBPA mRNA (PMID 34560244)
- [the compound affects the susceptibility to [INS protein co-treated with Dexamethasone co-treated with Indomethacin co-treated with 1-Methyl-3-isobutylxanthine]] which results in decreased expression of FABP4 mRNA (PMID 34560244)
- the compound affects the susceptibility to [INS protein co-treated with Dexamethasone co-treated with Indomethacin co-treated with 1-Methyl-3-isobutylxanthine] (PMID 34560244)
- [the compound affects the susceptibility to [INS protein co-treated with Dexamethasone co-treated with Indomethacin co-treated with 1-Methyl-3-isobutylxanthine]] which results in decreased expression of PPARG mRNA (PMID 34560244)

Effects on cell and tissue processes:
- 3-methyladenine inhibits the reaction [the compound analog results in increased autophagy], in HEK293 Cells (PMID 28445739)
- the compound analog results in increased autophagy, in HEK293 Cells (PMID 28445739)
- the compound results in decreased creatine kinase activity, in Spermatozoa (PMID 21725498)
- the compound results in increased DNA synthesis involved in mitotic DNA replication, in Adipose Tissue, Mesenchymal Stem Cells (PMID 34560244)
- the compound inhibits the reaction [[INS protein co-treated with Dexamethasone co-treated with Indomethacin co-treated with 1-Methyl-3-isobutylxanthine] results in increased positive regulation of fat cell differentiation], in Adipose Tissue, Mesenchymal Stem Cells (PMID 34560244)
- the compound inhibits the reaction [[INS protein co-treated with Dexamethasone co-treated with Indomethacin co-treated with 1-Methyl-3-isobutylxanthine] results in increased positive regulation of lipid storage], in Adipose Tissue, Mesenchymal Stem Cells (PMID 34560244)
- the compound results in increased positive regulation of mitochondrial membrane potential, in Adipose Tissue, Mesenchymal Stem Cells (PMID 34560244)

Compound: Bismuth (MeSH D001729)
